DRD4 (dopamine receptor D4)
Signalling relations curated in SPIKE. Organism: Homo sapiens.

- Member of: Rhodopsin-alpha (family)